Organism: Homo sapiens
Source: Surfaceome, functional category of intercellular communication
Parent category: receptor

Members (400):
- OR10A2, OR10A3, OR10A4, OR10A5, OR10A6, OR10A7, OR10AD1, OR10AG1, OR10C1, OR10G2, OR10G3, OR10G4, OR10G6, OR10G7, OR10G8, OR10G9, OR10H1, OR10H2, OR10H3, OR10H4, OR10H5, OR10J1, OR10J3, OR10J4, OR10J5, OR10K1, OR10K2, OR10P1, OR10Q1, OR10R2, OR10S1, OR10T2, OR10V1, OR10W1, OR10X1, OR10Z1, OR11A1, OR11G2, OR11H1, OR11H12, OR11H2, OR11H4, OR11H6, OR11H7, OR11L1, OR12D2, OR12D3, OR13A1, OR13C2, OR13C3
- OR13C4, OR13C5, OR13C8, OR13C9, OR13D1, OR13F1, OR13G1, OR13H1, OR13J1, OR14A16, OR14A2, OR14C36, OR14I1, OR14J1, OR14K1, OR1A1, OR1A2, OR1B1, OR1C1, OR1D2, OR1D4, OR1D5, OR1E1, OR1E2, OR1E3, OR1F1, OR1F12P, OR1G1, OR1I1, OR1J1, OR1J2, OR1J4, OR1K1, OR1L1, OR1L3, OR1L4, OR1L6, OR1L8, OR1M1, OR1N1, OR1N2, OR1P1, OR1Q1, OR1S1, OR1S2, OR2A1, OR2A12, OR2A14, OR2A2, OR2A25
- OR2A4, OR2A5, OR2A7, OR2AE1, OR2AG1, OR2AG2, OR2AJ1, OR2AK2, OR2AP1, OR2AT4, OR2B11, OR2B2, OR2B6, OR2C1, OR2C3, OR2D2, OR2D3, OR2F1, OR2F2, OR2G2, OR2G3, OR2G6, OR2H1, OR2H2, OR2J1, OR2J2, OR2J3, OR2K2, OR2L13, OR2L2, OR2L3, OR2L5, OR2L8, OR2M2, OR2M3, OR2M4, OR2M5, OR2M7, OR2S2, OR2T1, OR2T10, OR2T11, OR2T12, OR2T2, OR2T27, OR2T29, OR2T3, OR2T33, OR2T34, OR2T35
- OR2T4, OR2T5, OR2T6, OR2T7, OR2T8, OR2V1, OR2V2, OR2W1, OR2W3, OR2Y1, OR2Z1, OR3A1, OR3A2, OR3A3, OR3A4P, OR4A15, OR4A16, OR4A47, OR4A5, OR4B1, OR4C11, OR4C12, OR4C13, OR4C15, OR4C16, OR4C3, OR4C45, OR4C46, OR4C5, OR4C6, OR4D1, OR4D10, OR4D11, OR4D2, OR4D5, OR4D6, OR4D9, OR4E1, OR4E2, OR4F15, OR4F17, OR4F21, OR4F3, OR4F4, OR4F5, OR4F6, OR4K1, OR4K13, OR4K14, OR4K15
- OR4K17, OR4K2, OR4K3, OR4K5, OR4L1, OR4M1, OR4M2, OR4N2, OR4N4, OR4N5, OR4P4, OR4Q2, OR4Q3, OR4S1, OR4S2, OR4X1, OR4X2, OR51A2, OR51A4, OR51A7, OR51B2, OR51B4, OR51B5, OR51B6, OR51D1, OR51E1, OR51E2, OR51F1, OR51F2, OR51G1, OR51G2, OR51I1, OR51I2, OR51J1, OR51L1, OR51M1, OR51Q1, OR51S1, OR51T1, OR51V1, OR52A1, OR52A4P, OR52A5, OR52B2, OR52B4, OR52B6, OR52D1, OR52E1, OR52E2, OR52E4
- OR52E5, OR52E6, OR52E8, OR52H1, OR52I1, OR52I2, OR52J3, OR52K1, OR52K2, OR52L1, OR52M1, OR52N1, OR52N2, OR52N4, OR52N5, OR52R1, OR52W1, OR52Z1P, OR56A1, OR56A3, OR56A4, OR56B1, OR56B4, OR5A1, OR5A2, OR5AC1, OR5AC2, OR5AK2, OR5AL1, OR5AN1, OR5AP2, OR5AR1, OR5AS1, OR5AU1, OR5B12, OR5B17, OR5B2, OR5B21, OR5B3, OR5C1, OR5D13, OR5D14, OR5D16, OR5D18, OR5F1, OR5G3, OR5H1, OR5H14, OR5H15, OR5H2
- OR5H6, OR5I1, OR5J2, OR5K1, OR5K2, OR5K3, OR5K4, OR5L1, OR5L2, OR5M1, OR5M10, OR5M11, OR5M3, OR5M8, OR5M9, OR5P2, OR5P3, OR5T1, OR5T2, OR5T3, OR5V1, OR5W2, OR6A2, OR6B1, OR6B2, OR6B3, OR6C1, OR6C2, OR6C3, OR6C4, OR6C6, OR6C65, OR6C68, OR6C70, OR6C74, OR6C75, OR6C76, OR6F1, OR6J1, OR6K2, OR6K3, OR6K6, OR6M1, OR6N1, OR6N2, OR6P1, OR6Q1, OR6S1, OR6T1, OR6V1
- OR6X1, OR6Y1, OR7A10, OR7A17, OR7A5, OR7C1, OR7C2, OR7D2, OR7D4, OR7E24, OR7G1, OR7G2, OR7G3, OR8A1, OR8B12, OR8B2, OR8B3, OR8B4, OR8B8, OR8D1, OR8D2, OR8D4, OR8G1, OR8G2P, OR8G3, OR8G5, OR8H1, OR8H2, OR8H3, OR8I2, OR8J1, OR8J2, OR8J3, OR8K1, OR8K3, OR8K5, OR8S1, OR8U1, OR8U3, OR8U8, OR8U9, OR9A2, OR9A4, OR9G1, OR9G4, OR9G9, OR9I1, OR9K2, OR9Q1, OR9Q2

Category: olf